Diphenamid
KEGG compound C18722

## Properties
- Formula: C16H17NO
- Exact mass: 239.131
- Mol weight: 239.3123

## Classification
- Pesticides > Pesticides > Herbicides > Amide herbicides

## Cross-references
- CAS: 957-51-7
- PubChem: 124489396
- ChEBI: 81915
